MNXR136391: CDP-diacylglycerol-inositon-3-phosphatidyltransferase

Reaction: CMP (MNXM1103302) + 1-Phosphatidyl-myo-inositol (MNXM730340) = myo-inositol (MNXM1105941) + CDP-1,2-dihexadecanoylglycerol (MNXM734067)
Not balanced or not checked.
Compounds:
- CMP (MNXM1103302; chebi:60377), C9H12N3O8P, charge -2, SMILES NC1=NC(=O)N([C@@H]2O[C@H](COP(=O)([O-])[O-])[C@@H](O)[C@H]2O)C=C1
- 1-Phosphatidyl-myo-inositol (MNXM730340; seedM:cpd11822)
- myo-inositol (MNXM1105941; chebi:17268), C6H12O6, charge 0, SMILES O[C@H]1[C@H](O)[C@@H](O)[C@H](O)[C@@H](O)[C@H]1O
- CDP-1,2-dihexadecanoylglycerol (MNXM734067; seedM:cpd15419)

The same reaction in each source database:
- ModelSEED rxn10737 (CDP-diacylglycerol-inositon-3-phosphatidyltransferase; CDP diacylglycerol inositon 3-phosphatidyltransferase; CDPPT160): L-Inositol + CDP-1,2-dihexadecanoylglycerol = CMP + H+ + 1-Phosphatidyl-myo-inositol
